One subsystem of iSynCJ816, a genome-scale metabolic model of Synechocystis sp. PCC 6803: 1 reaction and 2 genes.
The model file names no subsystems; reactions are grouped by the subsystem or pathway that their identifiers have in BiGG, VMH, KEGG or MetaCyc, so a group may be only a fragment of its pathway.

reaction | equation | compartment | EC | gene rule | PMID
Prolyl 4-hydroxylase | 2-Oxoglutarate + O2 + L-Proline -> Trans 4 Hydroxy L proline C5H9NO3 + CO2 + Succinate | cytosol | 1.14.11.2 | SGL_RS11700 or SGL_RS13675 | -

Subsystem: Amino acid metabolism: Proline and Arginine metabolism